EC 4.2.1.31: maleate hydratase

Class: Lyases (EC 4.-.-.-) > Carbon-oxygen lyases (EC 4.2.-.-) > Hydro-lyases (EC 4.2.1.-)
Reaction catalysed:
- (R)-malate = maleate + H2O
Rhea reactions: (R)-malate = maleate + H2O (RHEA:23692)
Cofactors recorded on its proteins: [4Fe-4S] cluster (1)
Pathways recorded on its proteins:
- Amino-acid biosynthesis; L-leucine biosynthesis; L-leucine from 3-methyl-2-oxobutanoate (2)
- Amino-acid biosynthesis; L-isoleucine biosynthesis; 2-oxobutanoate from pyruvate (2)

Swiss-Prot proteins (2 in 1 organisms):
- Methanocaldococcus jannaschii (strain ATCC 43067 / DSM 2661 / JAL-1 / JCM 10045 / NBRC 100440) (Methanococcus jannaschii): leuC (P81291), leuD (Q58673)
